Relations of Homo sapiens 1-alkyl-2-acyl-sn-glycerol in Recon X, through Pathway Commons
These relations were computed from reaction records, so a cited paper may support only one of the underlying steps.

1-alkyl-2-acyl-sn-glycerol is produced from 1-alkyl 2-acylglycerol 3-phosphate.
1-alkyl-2-acyl-sn-glycerol is used to produce 1-alkyl-2-acyl-sn-glycero-3-phosphoethanolamine; 2-acyl-1-alkyl-sn-glycero-3-phosphocholine; cytidine 5'-monophosphate(2-).
1-alkyl-2-acyl-sn-glycerol reacts with CDP-choline; CDP-ethanolamine(1-).